Lipid IV(A) biosynthesis in Geotalea uraniireducens (strain Rf4) (Geobacter uraniireducens)

Class: Glycolipid biosynthesis

Sub-pathway: lipid IV(A) from (3R)-3-hydroxytetradecanoyl-[acyl-carrier-protein] and UDP-N-acetyl-alpha-D-glucosamine
Step 2 of 6: UDP-3-O-acyl-N-acetylglucosamine deacetylase, gene lpxC (Gura_1387), UniProt A5GA17, EC 3.5.1.108
  a UDP-3-O-[(3R)-3-hydroxyacyl]-N-acetyl-alpha-D-glucosamine + H2O = a UDP-3-O-[(3R)-3-hydroxyacyl]-alpha-D-glucosamine + acetate [RHEA:67816]
  Cofactors: Zn(2+)
  Function: Catalyzes the hydrolysis of UDP-3-O-myristoyl-N-acetylglucosamine to form UDP-3-O-myristoylglucosamine and acetate, the committed step in lipid A biosynthesis.
  Evidence for the pathway: by sequence model
Step 6 of 6: Tetraacyldisaccharide 4'-kinase, gene lpxK (Gura_3228), UniProt A5G6H1, EC 2.7.1.130
  a lipid A disaccharide + ATP = a lipid IVA + ADP + H(+) [RHEA:67840]
  Function: Transfers the gamma-phosphate of ATP to the 4'-position of a tetraacyldisaccharide 1-phosphate intermediate (termed DS-1-P) to form tetraacyldisaccharide 1,4'-bis-phosphate (lipid IVA).
  Evidence for the pathway: by sequence model
